Organism: Homo sapiens
Source: CORUM
Cell line: HeLa nuclear extract.
Purification: coimmunoprecipitation; molecular sieving
Reference: PMID 18086888

Subunits (6):
- SMC5 (structural maintenance of chromosomes 5): Structural maintenance of chromosomes protein 5
- SMC6 (structural maintenance of chromosomes 6): Structural maintenance of chromosomes protein 6
- NSMCE2 (NSE2 SUMO ligase component of SMC5/6 complex): E3 SUMO-protein ligase NSE2
- EID3 (EP300 interacting inhibitor of differentiation 3): EP300-interacting inhibitor of differentiation 3
- NSMCE1 (NSE1 component of SMC5/6 complex): Non-structural maintenance of chromosomes element 1 homolog
- NSMCE3 (NSE3 component of SMC5/6 complex): Non-structural maintenance of chromosomes element 3 homolog

Complex: SMC5-6-EID3 complex
The complex has approx. 800 kDa. The protein complex includes either NSMCE4A or EID3.
Synonyms: NSMCE1-NSMCE2-NSMCE3-EID3-SMC5-SMC6 complex
Functions: nucleus; DNA repair
